Organism: Rattus norvegicus (Rat)

Member: Dual oxidase 1, gene Duox1, UniProt Q8CIY2, EC 1.-.-.-, 1.11.1.-, 1.6.3.1
  NADH + O2 + H(+) = H2O2 + NAD(+) [RHEA:11264]
  NADPH + O2 + H(+) = H2O2 + NADP(+) [RHEA:11260]
  NAADPH + O2 + H(+) = NAADP(+) + H2O2 [RHEA:86235]
  Regulation: The NADPH oxidase activity is calcium-dependent. It is activated by release of cellular ATP which is promoted by bacterial infection. Peroxidase activity is inhibited by aminobenzohydrazide.
  Location: Apical cell membrane; Multi-pass membrane protein
Member: Dual oxidase 2, gene Duox2, UniProt Q9ES45, EC 1.-.-.-, 1.11.1.-, 1.6.3.1
  NADH + O2 + H(+) = H2O2 + NAD(+) [RHEA:11264]
  NADPH + O2 + H(+) = H2O2 + NADP(+) [RHEA:11260]
  NAADPH + O2 + H(+) = NAADP(+) + H2O2 [RHEA:86235]
  Regulation: Peroxidase activity is inhibited by aminobenzohydrazide (By similarity). The NADPH oxidase activity is calcium-dependent (By similarity).
  Location: Apical cell membrane; Multi-pass membrane protein. Cell junction
Member: Thyroid peroxidase, gene Tpo, UniProt P14650, EC 1.11.1.8
  2 iodide + H2O2 + 2 H(+) = diiodine + 2 H2O [RHEA:23336]
  [thyroglobulin]-L-tyrosine + iodide + H2O2 + H(+) = [thyroglobulin]-3-iodo-L-tyrosine + 2 H2O [RHEA:48956]
  [thyroglobulin]-3-iodo-L-tyrosine + iodide + H2O2 + H(+) = [thyroglobulin]-3,5-diiodo-L-tyrosine + 2 H2O [RHEA:48960]
  2 [thyroglobulin]-3,5-diiodo-L-tyrosine + H2O2 = [thyroglobulin]-L-thyroxine + [thyroglobulin]-dehydroalanine + 2 H2O [RHEA:48964]
  [thyroglobulin]-3-iodo-L-tyrosine + [thyroglobulin]-3,5-diiodo-L-tyrosine + H2O2 = [thyroglobulin]-3,3',5-triiodo-L-thyronine + [thyroglobulin]-dehydroalanine + 2 H2O [RHEA:48968]
  Cofactors: Ca(2+), heme b
  Location: Membrane; Single-pass type I membrane protein
  Function: Iodination and coupling of the hormonogenic tyrosines in thyroglobulin to yield the thyroid hormones T(3) and T(4).

Pathway: thyroid hormone biosynthesis (hormone biosynthesis) in Rattus norvegicus (Rat).
